The Supramolecular Zn2+ Channel (SZnC) Family (TC 1.D.272)
==========================================================

Transporter Classification Database family. Class 1: Channels/Pores; subclass 1.D: Non-Ribosomally Synthesized Channels.

The Supramolecular Zn2+ Channel (SZnC) Family Artificial ion channels have potential for various applications, including molecular communication, bio-sensing, and constructing artificial cells. Srimayee et al. 2025 developed a molecular communication system that transports ions across the lipid bilayers via the formation of supramolecular ion channels. It harnesses chemical reactions to overcome the challenges of executing signal-processing functions at the molecular level. The potent ionophore self-assembles into nanochannels within the lipid bilayers and selectively transports Zn2+ ions. The movement of Zn2+ ions through these supramolecular ion channels enables the in situ generation of a water-soluble catalytic system with tyrosine. This catalytic system promotes esterase-like activity, generating fluorescent reporters from non-fluorescent ester-based compounds within the intravesicular environment. Furthermore, this process indicates the formation of a three-input AND logic gate in the fluorescence mode, allowing the monitoring of the chemical-to-optical signal amplification process akin to biological counterparts. Developing these molecular communication systems to replicate the complexity of natural cellular processes opens up exciting opportunities for designing advanced biomimetic tools and exploring the fundamental principles underlying cellular communication (Srimayee et al. 2025).